Automatic matches of the figure's words to Homo sapiens gene names (unchecked): APOA4, FGF21, MMP13

Caption: Two kinases such as GSK-3 and CKII might be activated in response to physiological stimuli. The β-TrCP recognizing motif and its N-terminal adjacent region within CREB-H-ΔTC are phosphorylated. Phosphorylated CREB-H-ΔTC has low activity and is ultimately degraded through a β-TrCP-dependent pathway, leading to down regulation of the expression of CREB-H target genes.
Paper: β-TrCP-mediated ubiquitination and degradation of liver-enriched transcription factor CREB-H. Yun Cheng, et al. Sci Rep. 2016;6:23938. PMC4814919, F9
Pathway figure: Beta-TrCP-mediated ubiquitination and degradation of liver-enriched transcription factor CREB-H
